methamidophos
Diaeretiella rapae, Comparative Toxicogenomics Database, MeSH C014655

Methamidophos results in decreased activity of protein:
- ACHE (PMID 17533655)
